PTS system fructose-specific EIIBC component (fruA, PA3560); also called EIIBC-Fru, Fructose-specific phosphotransferase enzyme IIB component, EIII-Fru, PTS system fructose-specific EIIB component, Fructose permease IIC component, PTS system fructose-specific EIIC component

Organism: Pseudomonas aeruginosa PAO1
Location: Cell inner membrane; Multi-pass membrane protein
General function: Involved in sugar:hydrogen symporter activity
Specific function: The phosphoenolpyruvate-dependent sugar phosphotransferase system (sugar PTS), a major carbohydrate active -transport system, catalyzes the phosphorylation of incoming sugar substrates concomitantly with their translocation across the cell membrane. This system is involved in fructose transport

Pathways:
Amino sugar and nucleotide sugar metabolism (pae00520); Ascorbate and aldarate metabolism (pae00053); Fructose and mannose metabolism (pae00051); Galactose metabolism (pae00052); Glycolysis / Gluconeogenesis (pae00010); Metabolic pathways (pae01100); Microbial metabolism in diverse environments (pae01120); Pentose phosphate pathway (pae00030); Starch and sucrose metabolism (pae00500)

Reactions:
Protein N(pi)-phospho-L-histidine + D-Fructose <=> Protein histidine + Fructose 1-phosphate
Protein EIIB N(pi)-phospho-L-histidine/cysteine + Sucrose => protein EIIB + sugar phosphate

Metabolites:
D-Fructose; Fructose 1-phosphate; Phosphoenolpyruvic acid; Pyruvic acid; Sucrose; β-D-fructofuranose 1-phosphate

Gene Ontology:
Component: cell part; integral to membrane; intrinsic to membrane; membrane; membrane part
Function: carbohydrate transmembrane transporter activity; cation transmembrane transporter activity; cation:sugar symporter activity; ion transmembrane transporter activity; protein-N(PI)-phosphohistidine-sugar phosphotransferase activity; solute:cation symporter activity; substrate-specific transmembrane transporter activity; sugar:hydrogen symporter activity; transmembrane transporter activity; transporter activity
Process: carbohydrate transport; establishment of localization; phosphoenolpyruvate-dependent sugar phosphotransferase system; transport